N-Formyl-L-glutamate (cpd00770) in ModelSEED biochemistry

formula C6H7NO5, charge -2, mass 173.0; SMILES O=CN[C@@H](CCC(=O)[O-])C(=O)[O-]; InChIKey ADZLWSMFHHHOBV-BYPYZUCNSA-L

Synonyms: (2S)-2-(formylamino)pentanedioate; (2S)-2-formamidopentanedioate; formyl-glu; formylglutamate

KEGG C01045; MetaCyc FORMYL-GLU; ChEBI 17684; BiGG Nforglu

Formed in:
- H2O + N-Formimino-L-glutamate => NH3 + N-Formyl-L-glutamate (rxn01640, EC 3.5.3.13)
- L-Glutamate + 5-Formyltetrahydrofolate <=> H+ + Tetrahydrofolate + N-Formyl-L-glutamate (rxn02283, EC 2.1.2.5)
Consumed in:
- H2O + N-Formyl-L-glutamate => L-Glutamate + Formate (rxn00375, EC 3.5.1.68)